Pathway figure: Strategies for efficient oral delivery via lipid-based nanocarriers
Paper: Current approaches in lipid-based nanocarriers for oral drug delivery. María Plaza-Oliver, et al. Drug Deliv Transl Res. 2021 Feb 2 :1-27. PMC7852471, F4

Caption: Strategies for efficient oral delivery via lipid-based nanocarriers. (1) Improvement of the stability of nanocarriers in the harsh gastrointestinal environment that includes enzymes, salts and microbiota. (2) Enhancement of mucoadhesion. Nanocarriers remain adhered to the mucus and thereby their residence time is increased. The cargo molecule may be released. (3) Enhancement of mucodiffusion. Nanocarriers diffuse through the mucus, increasing the chances for their interaction with the epithelium. (4) Inhibition of P-glycoprotein. Drug efflux may be decreased, increasing drug effective absorption. (5) Active targeting. (5.1) The surface of lipid-based nanocarriers can be functionalised with ligand that interact with specific cell populations, e.g. enterocytes or goblet cells. (5.2) Lipid-based nanocarriers can act as targeting ligands by themselves. (6) Enhancement of lymphatic transport, transport pathway that avoids first pass effect. (6.1) Chylomicrons, including lipids and hydrophobic cargo molecules from the internalised nanocarriers, are generated within enterocytes and absorbed by the lymphatic system. (6.2) Lymphatic uptake can be also achieved via M cells
